# MIER1 (MIER1 transcriptional regulator)

Organism: Homo sapiens
Source: CollecTRI2
Regulator class: DNA-binding transcription factor
Content: signed links from curated resources and from text mining of abstracts (ExTRI2); counts in brackets are statements of an increase or a decrease

Activated targets (2):
- MAPK3 (mitogen-activated protein kinase 3): ExTRI2; PMID 36384171
- RUNX1 (RUNX family transcription factor 1): ExTRI2; PMID 28299656, 27670082, 31926544, 35511868

Repressed targets (3):
- ESR1 (estrogen receptor 1): ExTRI2 (0 up, 2 down); PMID 35511868, 21922275, 18814026, 7628351
- IL2RA (interleukin 2 receptor subunit alpha): ExTRI2 (0 up, 2 down); PMID 23103669
- CDKN2B (cyclin dependent kinase inhibitor 2B): ExTRI2; PMID 16002648
